terpendole C (cpd31768) in ModelSEED biochemistry

formula C32H41NO5, charge 0, mass 519.68; SMILES CC(C)=CC1OC2C3OC34[C@H](CC[C@]3(C)[C@@]5(C)c6[nH]c7ccccc7c6C[C@@H]5CC[C@@]43O)O[C@@H]2C(C)(C)O1; InChIKey WUOATFFODCBZBE-PJQDGAQASA-N

MetaCyc CPD-17198

Formed in:
- O2 + Reduced flavin + terpendole J <=> 2 H2O + H+ + Flavin + terpendole C (rxn46572)
Consumed in:
- 2 DMAPP + terpendole C => 2 PPi + 20,21-diprenylterpendole C (rxn42806)